Ppt2, palmitoyl-protein thioesterase 2 (Mus musculus)
=====================================================

Lipid-related gene in the LIPID MAPS Proteome Database (LMP002873). Gene ID 54397. UniProt O35448.

Synonyms: 0610007M19Rik; AA672937
Map Location: 17 B1 17 18.19 cM
Disruption Phenotype: Mice are healthy at birth, but develop neuronal abnormalities, infiltration of bone marrow by macrophages and multinucleated giant cells, and splenomegaly caused by extramedullary hematopoiesis. Autofluorescent storage material is present in many cell types, particularly reticuloendothelial cells and neurons. {ECO:0000269 PubMed:11717424, ECO:0000269 PubMed:14528005}.
Function: Removes thioester-linked fatty acyl groups from various substrates including S-palmitoyl-CoA. Has the highest S- thioesterase activity for the acyl groups palmitic and myristic acid followed by other short- and long-chain acyl substrates. However, because of structural constraints, is unable to remove palmitate from peptides or proteins (By similarity). {ECO:0000250}.
Similarity: Belongs to the palmitoyl-protein thioesterase family. {ECO:0000305}.
Subcellular Location: Lysosome {ECO:0000269 PubMed:14528005}.
Tissue Specificity: Expressed throughout the brain, primarily in neurons, and at lower levels in glial cells. {ECO:0000269 PubMed:11717424, ECO:0000269 PubMed:14528005}.
KEGG pathways: Fatty acid elongation; Fatty acid metabolism; Lysosome; Metabolic pathways
GO function: palmitoyl-(protein) hydrolase activity (IMP)
GO process: cellular protein modification process (IEA); macromolecule depalmitoylation (IMP)
GO component: extracellular vesicular exosome (IEA); lysosome (IBA)
Domains: Alpha/Beta hydrolase fold; Palmitoyl protein thioesterase